Kinetic measurements of one enzymatic reaction
Canis familiaris: trans-1,2-dihydrobenzene-1,2-diol dehydrogenase (EC 1.3.1.20), DHDH (Q9TV68). Source: Purification and characterization of dimeric dihydrodiol dehydrogenase from dog liver (PMID 7852295).
  forward direction; tissue liver; rate law Michaelis-Menten; pH 7.5, 25 °C; Vmax/Km(Ethyl pyruvate) 0.1367 l g^-1 s^-1, Km(Ethyl pyruvate) 0.00073 M, Vmax 9.983e-05 mol s^-1 g^-1, concentration(NADPH) 0.0001 M

Reaction: H+ + NADPH + Ethyl pyruvate <-> NADP+ + Ethyl lactate (SABIO-RK)